propylparaben
Chrysemys picta, Comparative Toxicogenomics Database, MeSH C006068

Interactions in context:
- propylparaben binds to and results in increased activity of ESR1 protein (PMID 33049310)
